Reaction: (S)-methylmalonyl-CoA + 2 NADPH + Penta-methyl octacosanoate = CO2 + 2 NADP(+) + CoA + Hexa-methyl triacontanoic acid (C30:0, plus 6 methyl branches) + H2O
Not balanced or not checked.
Compounds:
- (S)-methylmalonyl-CoA (MNXM1107904; chebi:57327), C25H35N7O19P3S, charge -5, SMILES C[C@@H](C(=O)[O-])C(=O)SCCNC(=O)CCNC(=O)[C@H](O)C(C)(C)COP(=O)([O-])OP(=O)([O-])OC[C@H]1O[C@@H](N2C=NC3=C2N=CN=C3N)[C@H](O)[C@@H]1OP(=O)([O-])[O-]
- NADPH (MNXM738702; chebi:57783), C21H26N7O17P3, charge -4, SMILES NC(=O)C1=CN([C@@H]2O[C@H](COP(=O)([O-])OP(=O)([O-])OC[C@H]3O[C@@H](N4C=NC5=C4N=CN=C5N)[C@H](OP(=O)([O-])[O-])[C@@H]3O)[C@@H](O)[C@H]2O)C=CC1
- Penta-methyl octacosanoate (MNXM7626; biggM:pmocta)
- CO2 (MNXM13; chebi:16526), CO2, charge 0, SMILES O=C=O
- NADP(+) (MNXM5; chebi:58349), C21H25N7O17P3, charge -3, SMILES NC(=O)C1=CC=C[N+]([C@@H]2O[C@H](COP(=O)([O-])OP(=O)([O-])OC[C@H]3O[C@@H](N4C=NC5=C4N=CN=C5N)[C@H](OP(=O)([O-])[O-])[C@@H]3O)[C@@H](O)[C@H]2O)=C1
- CoA (MNXM727276; chebi:57287), C21H32N7O16P3S, charge -4, SMILES CC(C)(COP(=O)([O-])OP(=O)([O-])OC[C@H]1O[C@@H](N2C=NC3=C2N=CN=C3N)[C@H](O)[C@@H]1OP(=O)([O-])[O-])[C@@H](O)C(=O)NCCC(=O)NCCS
- Hexa-methyl triacontanoic acid (C30:0, plus 6 methyl branches) (MNXM7421; biggM:hmtria)
- H2O (WATER; mnx:WATER), H2O, charge 0, SMILES [H]O[H]

The same reaction in each source database:
- BiGG: CO2 CO2 + Coenzyme A + H2O H2O + 2 Nicotinamide adenine dinucleotide phosphate + Hexa-methyl triacontanoic acid (C30:0, plus 6 methyl branches) = 3 H+ + (S)-Methylmalonyl-CoA + 2 Nicotinamide adenine dinucleotide phosphate - reduced + Penta-methyl octacosanoate
- ModelSEED: 2 NADPH + 3 H+ + D-methylmalonyl-CoA + penta-methyl octacosanoate = H2O + 2 NADP + CoA + CO2 + hexa-methyl triacontanoic acid (C30:0, plus 6 methyl branches)

Names: fatty acid synthase - hexa-methyl triacontanoic acid; FASm300

Source identifiers: BiGG FASm300, ModelSEED rxn10733
MetaNetX MNXR99446
